O-Ethyl-O-(5-methyl-4-nitrophenyl)(1-methylpropyl)phosphoramidothioate
KEGG compound C11023

[Properties]
* Formula: C13H21N2O4PS
* Exact mass: 332.096
* Mol weight: 332.3556

[Comment]
* Butamifos's isomer

[Cross-references]
* PubChem: 13206
* ChEBI: 7683
* NIKKAJI: J2.784.117A
